3-hydroxypropionate (Homo sapiens): relations recorded in Recon X
Pathway Commons derived these pairs by rule from the database's reactions. Any PMIDs belong to those reactions, and may not test the pair.

3-hydroxypropionate is produced from 3-hydroxypropanoyl-CoA(4-) [PMID 8188708, 8824301, 10989434]; 3-oxopropanoate [PMID 4507604].
3-hydroxypropionate is used to produce 3-oxopropanoate [PMID 4507604, 13672942].